Organism: Escherichia coli K-12
Assembly: Heteroundecamer

Components:
tonB (Protein TonB, UniProt P02929), 1 copy
fhuA (Ferrichrome outer membrane transporter/phage receptor, UniProt P06971), 1 copy
exbB (Biopolymer transport protein ExbB, UniProt P0ABU7), 6 copies
exbD (Biopolymer transport protein ExbD, UniProt P0ABV2), 3 copies

PDB structures: 5sv1, 2grx, 5zfp, 5zfu, 5zfv
Evidence: biological system reconstruction evidence based on inference from background scientific knowledge used in manual assertion (ECO:0005547)
References: PMID 20420522, PMID 16741125

Complex: Ferrichrome outer membrane transporter complex
Complex Portal accession: CPX-2843
Also called: Iron (III) hydroxamate ABC transporter

A member of the TonB-dependent transporter family (TBDTs) which binds and then transports hydroxamate siderophore ferrichrome (a ferric ion chelator) across the outer membrane. Sideraphore transport requires an outer membrane receptor (fhuA), which is relatively specific for its ligand. The ligand-bound receptor then physically interacts with the TonB protein. TBDTs are energy-dependent gated channels that usually transport large metal complexes which cannot fit through porins, and are too scarce to enter by mass-action-driven transport. Energy-dependent uptake through TBDTs requires interaction with tonB in complex with exbB and exbD in the inner membrane, ExbBD. TonB undergoes rapid energized movement driven by ExbBD which harvests the electrochemical force from the electrochemical proton gradient created by the proton gradient across the inner membrane and convert it into rotational motion. Hence, TonB may pull or twist the N-termini of TBDTs to promote transport of substrates into the periplasm. ATP-binding-cassette (ABC) transporters subsequently move the ferrichrome (Fe3+) through the periplasm and inner membrane. Also transports the antibiotic albomycin, a structural analog of ferrichrome, and acts as a receptor for colicin M, microcin J25 and bacteriophages T1, T5, phi80 and UC-1

Properties: The lumen of fhuA, a 22-stranded beta-barrel outer membrane protein, is blocked by an N-terminal plug, or cork, domain preventing passive transit of ferrichrome. The binding of ferrichrome induces an allosteric rearrangement of the plug domain, releasing a conserved motif, the Ton-box into the periplasmic space, where it forms a 1:1 complex. The transmembrane helix at the N-terminus of TonB forms a complex with exbB and exbD, which form the proton channel that energizes uptake through TonB. Pentameric and hexameric exbB complexes coexist in detergent micelles and within lipid bilayers, and the ratio of the hexamer to the pentamer increases with pH, similar to the pH dependence of the macroscopic channel conductance. This, and the channel volume of the respective assemblies suggests that the pentamer is less active and the hexamer more active.

Gene Ontology: transmembrane transporter complex (GO:1902495); ferric iron binding (GO:0008199); ferric iron transmembrane transporter activity (GO:0015091); ferrichrome transmembrane transporter activity (GO:0042929); membrane (GO:0016020); cellular iron ion homeostasis (GO:0006879)